RHEA:42072: 2-oxo-hept-4-ene-1,7-dioate hydratase

Enzyme classification: EC 4.2.1.163, 2-oxo-hept-4-ene-1,7-dioate hydratase
Equation: (4Z)-2-oxohept-4-enedioate + H2O = (4S)-4-hydroxy-2-oxoheptanedioate
Participants:
- (4Z)-2-oxohept-4-enedioate: CHEBI:87507; formula C7H6O5, charge -2; SMILES O=C([O-])C/C=C\CC(=O)C(=O)[O-]
- H2O [water]: CHEBI:15377; formula H2O, charge 0; SMILES O
- (4S)-4-hydroxy-2-oxoheptanedioate [(S)-4-hydroxy-2-oxoheptanedioate]: CHEBI:87522; formula C7H8O6, charge -2; SMILES O=C([O-])CC[C@H](O)CC(=O)C(=O)[O-]
Reaction SMILES (left to right): O=C([O-])C/C=C\CC(=O)C(=O)[O-].[H]O[H]>>O=C([O-])CC[C@H](O)CC(=O)C(=O)[O-]
Status: approved, chemically balanced.
Gene Ontology function: GO:0018817 2-oxo-hept-3-ene-1,7-dioate hydratase activity
Cross-references: MetaCyc HYDROXYHEPTA-DIENEDIOATE-HYDROXY-RXN; KEGG R06897

Enzymes curated in Swiss-Prot (1 proteins, 1 organisms):
- Escherichia coli: hpcG, 2-oxo-hept-4-ene-1,7-dioate hydratase (P42270; experimental; PMID:17559873)

Literature: PMID:17559873
